LRRC45 (Homo sapiens): relations recorded in PhosphoSitePlus

LRRC45 has its phosphorylation controlled by NEK2 [PMID 21712546, 24035387, 24719451, 27251275].